A KEGG ortholog group

[Reactions catalysed]
* 5-Phospho-alpha-D-ribose 1-diphosphate + 4-Aminobenzoate <=> 4-(beta-D-Ribofuranosyl)aniline 5'-phosphate + CO2 + Diphosphate (R10337)
* 5-Phospho-alpha-D-ribose 1-diphosphate + 4-Hydroxybenzoate <=> 4-(beta-D-Ribofuranosyl)phenol 5'-phosphate + CO2 + Diphosphate (R11102)

[Pathways]
* Folate biosynthesis (map00790)

[Functional classification]
* Enzymes > 2. Transferases > 2.4  Glycosyltransferases > 2.4.2  Pentosyltransferases > 2.4.2.54  beta-ribofuranosylphenol 5'-phosphate synthase

This ortholog is beta-ribofuranosylaminobenzene 5'-phosphate synthase.
KEGG ortholog K06984
EC: 2.4.2.54

[Cross-references]
* COG: COG1907
* GO: 0043793

[References]
* Scott JW and Rasche ME. Purification, overproduction, and partial characterization of beta-RFAP synthase, a key enzyme in the methanopterin biosynthesis pathway. J Bacteriol 184:4442-8 (2002) doi:10.1128/JB.184.16.4442-4448.2002
* Dumitru RV and Ragsdale SW. Mechanism of 4-(beta-D-ribofuranosyl)aminobenzene 5'-phosphate synthase, a key enzyme in the methanopterin biosynthetic pathway. J Biol Chem 279:39389-95 (2004) doi:10.1074/jbc.M406442200
* White RH. The conversion of a phenol to an aniline occurs in the biochemical formation of the 1-(4-aminophenyl)-1-deoxy-D-ribitol moiety in methanopterin. Biochemistry 50:6041-52 (2011) doi:10.1021/bi200362w
